Increased, Ataxia, paralysis, or hyperactivity leads to Increased Mortality
Key event relationship 607, AOP-Wiki
Upstream event: Increased, Ataxia, paralysis, or hyperactivity
Downstream event: Increased Mortality

Part of:
- Axonal sodium channel modulation leading to acute mortality (AOP 96)